Pathway figure: Metabolic Determinants of Cardiomyocyte Proliferation
Paper: Metabolic Determinants of Cardiomyocyte Proliferation. Tamer M A Mohamed, et al. Stem Cells. ;40(5):458-467. PMC9156555, F1
Possible Homo sapiens genes, matched automatically to the figure's text: DECR1, RASA1, RGS6, PAEP, PREP, PTPN22, FAS, FASN

Caption: Fundamental metabolic differences in mitotic and non-mitotic cells. To support the demands of proliferation, dividing cells take up more glucose and amino acids such as glutamine, which provide the carbon and nitrogen sources for catabolic processes and biosynthetic reactions. The pentose phosphate pathway (light green) regenerates NADPH, which provides reducing power to biosynthesis and to combat oxidative stress, and branches into nucleotide biosynthetic and NAD(P)+ synthesis pathways. The hexosamine biosynthetic pathway (light blue) produces UDP-Glc(Gal)NAc, which is important for glycosylation reactions that regulate protein folding and for O-GlcNAcylation. Although the glycerol backbone of phospholipids is synthesized via the glycolytic precursor dihydroxacetone phosphate (DHAP) via the glycerolipid synthesis pathway (brown), the fatty acyl chains can be synthesized via carbon engendered in the Krebs cycle. The serine biosynthesis pathway (yellow) is also important for serine and glycine synthesis and the formation of methyl donors such as methylene tetrahydrofolate and for NADPH regeneration. Figure adapted from ref.
